Tetrahydrofolate interconversion in Prochlorococcus marinus (strain MIT 9211)

Class: One-carbon metabolism

Member: Bifunctional protein FolD, gene folD (P9211_11201), UniProt A9BB39, EC 1.5.1.5, 3.5.4.9
  (6R)-5,10-methylene-5,6,7,8-tetrahydrofolate + NADP(+) = (6R)-5,10-methenyltetrahydrofolate + NADPH [RHEA:22812]
  (6R)-5,10-methenyltetrahydrofolate + H2O = (6R)-10-formyltetrahydrofolate + H(+) [RHEA:23700]
  Function: Catalyzes the oxidation of 5,10-methylenetetrahydrofolate to 5,10-methenyltetrahydrofolate and then the hydrolysis of 5,10-methenyltetrahydrofolate to 10-formyltetrahydrofolate.
  Evidence for the pathway: by sequence model
Member: Serine hydroxymethyltransferase, gene glyA (P9211_02841), UniProt A9BDM9, EC 2.1.2.1
  (6R)-5,10-methylene-5,6,7,8-tetrahydrofolate + glycine + H2O = (6S)-5,6,7,8-tetrahydrofolate + L-serine [RHEA:15481]
  Cofactors: pyridoxal 5'-phosphate
  Location: Cytoplasm
  Evidence for the pathway: by sequence model
